Relations of Homo sapiens JAK1 in NCI Pathway Interaction Database, through Pathway Commons
The pairs below are inferred automatically from reactions and complexes. Any citations are for those, not for the pair itself.

JAK1 catalyses a step that follows the step catalysed by AGT [PMID 1883394, 8125934, 9846481, 10677043, 11287959, 11355880 and 11 more]; PIP5K1A [PMID 1652056, 7982920, 8052307, 8632828, 9029085, 9307042 and 25 more]; PIP5K1B [PMID 1652056, 7982920, 8052307, 8632828, 9029085, 9307042 and 30 more]; PIP5K1C [PMID 1652056, 7982920, 8052307, 8632828, 9029085, 9307042 and 30 more]; PITPNA [PMID 1652056, 7982920, 8052307, 9029085, 9307042, 9593664 and 24 more]; PTP4A3 [PMID 1883394, 8125934, 9846481, 10677043, 11287959, 11355880 and 11 more].
JAK1 catalyses a step that precedes the step catalysed by CSF2 [PMID 1652056, 7556092, 7982920, 8052307, 8643691, 9029085 and 34 more]; CSF2RA [PMID 1652056, 7556092, 7982920, 8052307, 8643691, 9029085 and 34 more]; CSF2RB [PMID 1652056, 7556092, 7982920, 8052307, 8643691, 9029085 and 34 more]; INPPL1 [PMID 1652056, 7556092, 7982920, 8052307, 8643691, 9029085 and 34 more].